Rit1 (MGI:MGI:108053)
Organism: Mus musculus
Type: Gene Ontology causal activity model

Annotated activities:
- Rit1 has GTP binding [PMID 8824319]
- Rit1 has protein binding; input Rgl3 [PMID 10869344]
Other statements:
- Rit1 (located in plasma membrane) [PMID 8824319]